PLK4
Organism: Homo sapiens

Complexes listed under this subunit:
PLK4, TENT5C [PDB; PDB:6w38, PDB:6w3i]
PLK4 x3, STIL x3 [PDB; PDB:5lhz, PDB:4yyp]
PLK4 x2 [PDB; PDB:8xpg, PDB:3cok, PDB:4n9j, PDB:6n46, PDB:5lhy]
CEP152-PLK4 complex: PLK4 x2, CEP152 [ComplexPortal, PDB; PMID 14755292; PDB:4N7V, PDB:4n7v]